Resolvin D2/GPR18-mediated activation of phagocytosis (Human)
GO-CAM causal activity model. Organism: Homo sapiens.
Gene products: GNAS, GPR18, PRKACA, STAT3

Steps, upstream to downstream:
1. G protein-coupled receptor activity, enabled by GPR18 [direct assay: PMID 27994074]
   input: GNAS [PMID 27994074]
   occurs in: plasma membrane [PMID 27994074]
   part of: G protein-coupled receptor signaling pathway [PMID 9205118]
   small-molecule activator (+): resolvin D2 (located in extracellular region)
   indirectly positively regulates (+) step 2 (GNAS G protein activity) [direct assay: PMID 27994074]

2. G protein activity, enabled by GNAS [direct assay: PMID 17110384]
   occurs in: cytoplasmic side of plasma membrane [PMID 12135370]
   part of: adenylate cyclase-activating G protein-coupled receptor signaling pathway [PMID 17110384]
   indirectly positively regulates (+) step 4 (STAT3 DNA-binding transcription factor activity) [direct assay: PMID 17110384]; step 3 (PRKACA protein serine/threonine kinase activity) [direct assay: PMID 17110384]

3. protein serine/threonine kinase activity, enabled by PRKACA [direct assay: PMID 21085490]
   occurs in: cytoplasm [PMID 21085490]
   part of: positive regulation of phagocytosis [PMID 27994074]

4. DNA-binding transcription factor activity, enabled by STAT3 [direct assay: PMID 15653507]
   occurs in: nucleus [PMID 12743296]
   part of: positive regulation of phagocytosis [PMID 27994074]
Other statements:
- extracellular region